AMP biosynthesis via salvage pathway in Pectobacterium carotovorum subsp. carotovorum (strain PC1)

Class: Purine metabolism

Sub-pathway: AMP from ADP
Step 1 of 1: Adenylate kinase, gene adk (PC1_1080), UniProt C6DB87, EC 2.7.4.3
  AMP + ATP = 2 ADP [RHEA:12973]
  Location: Cytoplasm
  Evidence for the pathway: by sequence model

Sub-pathway: AMP from adenine
Step 1 of 1: Adenine phosphoribosyltransferase, gene apt (PC1_1075), UniProt C6DB82, EC 2.4.2.7
  AMP + diphosphate = 5-phospho-alpha-D-ribose 1-diphosphate + adenine [RHEA:16609]
  Location: Cytoplasm
  Evidence for the pathway: by sequence model
